DSC3: innate immunity interactions
Curated in InnateDB. Organism: Homo sapiens.

EZH2 interacts with DSC3 (physical association). anti bait coimmunoprecipitation, epithelial cell, prostate gland, PMID 24457600; affinity chromatography technology, PMID 24457600